p-cymene degradation to p-cumate

Organisms with evidence: Pseudomonas putida F1
Source: MetaCyc

Steps:
1. p-cymene + 2 reduced ferredoxin [iron-sulfur] cluster + oxygen + 2 H+ => 4-isopropylbenzyl alcohol + 2 oxidized ferredoxin [iron-sulfur] cluster + H2O (EC 1.14.15.25; RXN-661)
   enzyme: p-cymene methyl-monooxygenase [Pseudomonas putida], encoded by cymAa (O33456)
2. 4-isopropylbenzyl alcohol + NAD+ => p-cumic aldehyde + NADH + H+ (EC 1.1.1.M33; RXN-662)
   enzyme: p-cumic alcohol dehydrogenase [Pseudomonas putida], encoded by cymB (O33454)
3. p-cumic aldehyde + NAD+ + H2O => 2 H+ + p-cumate + NADH (EC 1.2.1.29; RXN-663)
   enzyme: cumic aldehyde dehydrogenase [Pseudomonas putida], encoded by cymC (O33455)

Genes (3): cymAa, cymB, cymC

Identifier: PWY-741
Pathway class: Aromatic Compound Degradation
Part of: p-cymene degradation
Linked pathways: p-cumate -> p-cumate degradation to 2-hydroxypentadienoate
Expected taxonomic range: Pseudomonadota
Key reactions: p-cymene methyl-monooxygenase
